# atrophin-1 interacting protein 3 (BAI1-associated protein 1)
KEGG ortholog K05631
Symbol: AIP3, WWP3, BAIAP1

## Pathways
- Rap1 signaling pathway (map04015)
- PI3K-Akt signaling pathway (map04151)
- IgSF CAM signaling (map04517)
- Tight junction (map04530)
- Human papillomavirus infection (map05165)

## Genes in model organisms
- Homo sapiens (human): MAGI1
- Mus musculus (house mouse): Magi1
- Drosophila melanogaster (fruit fly): Magi
- Rattus norvegicus (rat): Magi1
- Danio rerio (zebrafish): magi1b

## References
- Shiratsuchi T et al. Cloning and characterization of BAI-associated protein 1: a PDZ domain-containing protein that interacts with BAI1. Biochem Biophys Res Commun 247:597-604 (1998) PMID:9647739
- Wood JD et al. Atrophin-1, the DRPLA gene product, interacts with two families of WWdomain-containing proteins. Mol Cell Neurosci 11:149-60 (1998) PMID:9647693
